OSM: pathway-derived functional interactions
Reactome functional interaction network. Organism: Homo sapiens.

- OSM is acted on by [expression control] STAT3, STAT5A, STAT5B.
- OSM is functionally linked, without direction, to [same complex, shared input] IL6ST, JAK1, JAK2, LIFR, OSMR.